N,N-dimethylsphingosine
Homo sapiens, Comparative Toxicogenomics Database, MeSH C061800

N,N-dimethylsphingosine results in decreased activity of protein:
- SPHK1 (PMID 17065523)

N,N-dimethylsphingosine results in decreased expression of protein:
- SPHK1 (PMID 21195056)

Interactions in context:
- [Bortezomib co-treated with N,N-dimethylsphingosine] results in decreased expression of ABL1 protein (PMID 21195056)
- N,N-dimethylsphingosine inhibits the reaction [ASAH2 protein results in increased expression of BCL2 protein] (PMID 15498114)
- N,N-dimethylsphingosine inhibits the reaction [C5 protein results in increased activity of RELA protein] (PMID 19284563)
- [Bortezomib co-treated with N,N-dimethylsphingosine] results in increased cleavage of and results in increased activity of CASP3 protein (PMID 21195056)
- [Bortezomib co-treated with N,N-dimethylsphingosine] results in decreased expression of MCL1 protein (PMID 21195056)
- [Bortezomib co-treated with N,N-dimethylsphingosine] results in increased cleavage of PARP1 protein (PMID 21195056)

Effects on cell and tissue processes:
- Bortezomib promotes the reaction [N,N-dimethylsphingosine results in increased apoptotic process], in K562 Cells (PMID 21195056)
- miltefosine promotes the reaction [N,N-dimethylsphingosine results in increased apoptotic process], in A549 Cells (PMID 31265827)
- miltefosine promotes the reaction [N,N-dimethylsphingosine results in increased apoptotic process], in Human Umbilical Vein Endothelial Cells (PMID 31265827)
- N,N-dimethylsphingosine inhibits the reaction [Calcitriol inhibits the reaction [Ceramides results in increased apoptotic process]], in HL-60 Cells (PMID 9581819)
- N,N-dimethylsphingosine inhibits the reaction [Tetradecanoylphorbol Acetate inhibits the reaction [Ceramides results in increased apoptotic process]], in HL-60 Cells (PMID 9581819)
- N,N-dimethylsphingosine promotes the reaction [Bortezomib results in increased apoptotic process], in K562 Cells (PMID 21195056)
- N,N-dimethylsphingosine promotes the reaction [miltefosine results in increased apoptotic process], in A549 Cells (PMID 31265827)
- N,N-dimethylsphingosine results in increased apoptotic process, in K562 Cells (PMID 21195056)
- N,N-dimethylsphingosine results in increased apoptotic process, in A549 Cells (PMID 31265827)
- N,N-dimethylsphingosine results in increased apoptotic process, in Human Umbilical Vein Endothelial Cells (PMID 31265827)
- sphingosine 1-phosphate inhibits the reaction [N,N-dimethylsphingosine inhibits the reaction [Calcitriol inhibits the reaction [Ceramides results in increased apoptotic process]]], in HL-60 Cells (PMID 9581819)
- [N,N-dimethylsphingosine co-treated with Bortezomib] results in decreased cell population proliferation, in K562 Cells (PMID 21195056)
- N,N-dimethylsphingosine results in decreased cell population proliferation, in Tumor Cells, Cultured (PMID 21195056)
- miltefosine promotes the reaction [N,N-dimethylsphingosine results in increased NADH dehydrogenase activity], in A549 Cells (PMID 31265827)
- N,N-dimethylsphingosine promotes the reaction [miltefosine results in increased NADH dehydrogenase activity], in A549 Cells (PMID 31265827)
- N,N-dimethylsphingosine results in increased NADH dehydrogenase activity, in A549 Cells (PMID 31265827)
- miltefosine inhibits the reaction [N,N-dimethylsphingosine results in decreased necrotic cell death], in Human Umbilical Vein Endothelial Cells (PMID 31265827)
- [N,N-dimethylsphingosine co-treated with miltefosine] results in increased necrotic cell death, in A549 Cells (PMID 31265827)
- N,N-dimethylsphingosine results in decreased necrotic cell death, in Human Umbilical Vein Endothelial Cells (PMID 31265827)
- N,N-dimethylsphingosine results in increased necrotic cell death, in A549 Cells (PMID 31265827)
